Organism: Laribacter hongkongensis (strain HLHK9)

Member: Queuine tRNA-ribosyltransferase, gene tgt (LHK_02758), UniProt C1DDA7, EC 2.4.2.29
  7-aminomethyl-7-carbaguanine + guanosine(34) in tRNA = 7-aminomethyl-7-carbaguanosine(34) in tRNA + guanine [RHEA:24104]
  Cofactors: Zn(2+)
  Evidence for the pathway: by sequence model

Pathway: tRNA-queuosine biosynthesis (trna modification) in Laribacter hongkongensis (strain HLHK9).
